Pathway figure: Interaction of ncRNA and Epigenetic Modifications in Gastric Cancer: Focus on Histone Modification
Paper: Interaction of ncRNA and Epigenetic Modifications in Gastric Cancer: Focus on Histone Modification. Qingfan Yang, et al. Front Oncol. 2021;11:822745. PMC8826423, F1
Text mining of the figure suggests these Homo sapiens genes: LINC01133, APC, CTNNB1, CCND1, MMP7, MIR1205, E2F1, AGO2, CXCL1, GPRC5A

Caption: Network of competitive endogenous RNAs. (A) mRNAs, lncRNAs, and circRNAs all contain microRNA (miRNA) response elements (MREs) that can bind to miRNAs and regulate the expression of RNA targets at the post-transcriptional level. (B) LINC01133 exerts oncogenic effect by acting as a sponge for miR-106-3p, which regulates the expression of APC and inactivates the Wnt/β-catenin signaling pathway. circCYFIP2 exerts oncogenic effect by acting as a sponge for miR-1205, which regulates the expression of E2F1. miRNA-204 inhibits the transcription of CKS1B, CXCL1 and GPRC5A mRNAs by binding to AGO2 to form the RISC complex, which ultimately inhibits the proliferation of GC.
